Protoporphyrin-IX biosynthesis in Pyrobaculum aerophilum (strain ATCC 51768 / DSM 7523 / JCM 9630 / CIP 104966 / NBRC 100827 / IM2)

Class: Porphyrin-containing compound metabolism

Sub-pathway: 5-aminolevulinate from L-glutamyl-tRNA(Glu)
Step 1 of 2: Glutamyl-tRNA reductase, gene hemA (PAE0601), UniProt Q8ZYV6, EC 1.2.1.70
  (S)-4-amino-5-oxopentanoate + tRNA(Glu) + NADP(+) = L-glutamyl-tRNA(Glu) + NADPH + H(+) [RHEA:12344]
  Function: Catalyzes the NADPH-dependent reduction of glutamyl-tRNA(Glu) to glutamate 1-semialdehyde (GSA).
  Evidence for the pathway: by sequence model
Step 2 of 2: Glutamate-1-semialdehyde 2,1-aminomutase, gene hemL (PAE0594), UniProt Q8ZYW1, EC 5.4.3.8
  (S)-4-amino-5-oxopentanoate = 5-aminolevulinate [RHEA:14265]
  Cofactors: pyridoxal 5'-phosphate
  Location: Cytoplasm
  Evidence for the pathway: by sequence model

Sub-pathway: coproporphyrinogen-III from 5-aminolevulinate
Step 2 of 4: Probable porphobilinogen deaminase, gene hemC (PAE0580), UniProt Q8ZYW7, EC 2.5.1.61
  4 porphobilinogen + H2O = hydroxymethylbilane + 4 NH4(+) [RHEA:13185]
  Cofactors: dipyrromethane
  Function: Tetrapolymerization of the monopyrrole PBG into the hydroxymethylbilane pre-uroporphyrinogen in several discrete steps.
  Evidence for the pathway: by sequence model
